# Kit (Kit proto-oncogene receptor tyrosine kinase)

Organism: Mus musculus
Source: PhosphoSitePlus regulatory sites

Modified sites with a known effect (5):
- Y571 phosphorylation: EEINGNNyVYIDPTQ | function: activity, induced; molecular association, regulation | process: cell motility, altered; cell growth, altered | protein binding: GAB2 (induced); SOCS6 (induced); SHC1 (induced); SHP-2 (induced); LNK (induced) | PMID 14707129; 16873377; 18753636
- Y573 phosphorylation: INGNNYVyIDPTQLP | process: cell growth, inhibited | PMID 28923937
- Y723 phosphorylation: SCDSSNEyMDMKPGV | domain PK_Tyr_Ser-Thr | function: molecular association, regulation; enzymatic activity, induced; phosphorylation | process: cell cycle regulation; carcinogenesis, induced; cell growth, induced; signaling pathway regulation | protein binding: PIK3R1 (induced) | note: required for required for GIST tumorigenesis;  activation of oocyte PI3K signaling; Oocyte awakening; affects JNK and AKT activation/phosphorylation | PMID 11090054; 12393643; 16873377; 25438940; 28923937; 7509796
- Y732 phosphorylation: DMKPGVSyVVPTKTD | domain PK_Tyr_Ser-Thr | function: activity, induced; phosphorylation | process: cell cycle regulation; cell growth, altered | note: promotes PLCg1 phosphorylation and Ca(2+) mobilization | PMID 11090054
- Y825 phosphorylation: DIRNDSNyVVKGNAR | domain PK_Tyr_Ser-Thr | process: carcinogenesis, induced | PMID 32220888

Protein type: EC 2.7.10.1; KINASE; Kinase, protein; Membrane protein, integral; Oncoprotein; Protein kinase, TK; Protein kinase, tyrosine (receptor)
UniProt: P05532
